IAPP signalling
Organism: Mus musculus
Source: CellChatDB v2

Ligand -> receptor pairs (+ joins subunits):
Iapp -> Calcr+Ramp1 (secreted signaling; PMID 28149534)
Iapp -> Calcr+Ramp2 (secreted signaling; PMID 28149534)
Iapp -> Calcr+Ramp3 (secreted signaling; PMID 28149534)

Ligand-side genes: Iapp (Islet amyloid polypeptide)
Receptor genes: Calcr (Calcitonin receptor); Ramp1 (Receptor activity-modifying protein 1); Ramp2 (Receptor activity-modifying protein 2); Ramp3 (Receptor activity-modifying protein 3)